Pathway figure: Mechanistic aspects of CYP74 allene oxide synthases and related cytochrome P450 enzymes
Paper: Mechanistic aspects of CYP74 allene oxide synthases and related cytochrome P450 enzymes. Alan R. Brash. Phytochemistry. ;70(13-14):1522-1531. PMC2783490, F4

Caption: Conceptually, the main difference between CYP74 (left, using fatty acid hydroperoxide) and the conventional P450 CYP3A (right, using the antiepileptic drug valproic acid) is the activation of substrate and enzyme. In CYP74 this occurs via reaction of hydroperoxide with the ferric enzyme giving a substrate radical and Compound II (FeIV-OH). In CYP3A reaction proceeds via the conventional route involving molecular oxygen (O2), utilization of NADPH to reduce [O] to H2O, formation of Compound I (FeV=O, not shown), and hydrogen abstraction from the alkane giving the substrate radical and Compound II. From that point forward, Compound II catalyzes either “oxygen rebound” (the hydroxylation pathway) or a second hydrogen abstraction resulting in net desaturation of the original substrate. Allene oxide synthesis is the usual outcome for CYP74, hydroxylation is the usual outcome for the conventional P450 CYP3A, but occasionally with either enzyme, a substrate will take both pathways to products.
